DPY30: innate immunity interactions
Curated in InnateDB. Organism: Homo sapiens.

- DPY30 physically associates with DPY30 (physical association). pull down, T cell, embryonic kidney cell line, PMID 16189514; affinity chromatography technology, PMID 16189514